Caption: We propose that upon activation of P2Y12 in platelets, PDK1 becomes activated and then phosphorylates Raf1. Phosphorylated Raf1, in turn, regulates activation of MEK1/2, ERK1/2 and cPLA2 proteins, which are necessary for 2MeSADP-induced thromboxane generation and platelet aggregation.
Paper: PDK1 governs thromboxane generation and thrombosis in platelets by regulating activation of Raf1 in the MAPK pathway. Bhanu Kanth Manne, et al. J Thromb Haemost. 2018 Jun;16(6):1211-1225. PMC5984143, F7
Pathway figure: PDK1 governs thromboxane generation and thrombosis in platelets by regulating activation of Raf1 in the MAPK pathway
